Reaction: 5,10-Methylenetetrahydrofolate + 2 Reduced ferredoxin <-> 2 Oxidized ferredoxin + 5-Methyltetrahydrofolate (SABIO-RK)